A drug

Properties
Formula: C19H20N2O3
Exact mass: 324.1474
Mol weight: 324.3737

Efficacy
Platelet aggregation inhibitor

Interactions
Drug interaction

Class
Cardiovascular agent
DG01712  Antiplatelet agent
DG01950  Antithrombotic agent
DG01712  Antiplatelet agent

Name of this drug: Ditazole (INN)
KEGG drug D07138

Classification
Anatomical Therapeutic Chemical (ATC) classification > B BLOOD AND BLOOD FORMING ORGANS > B01 ANTITHROMBOTIC AGENTS > B01A ANTITHROMBOTIC AGENTS > B01AC Platelet aggregation inhibitors excl. heparin > B01AC01 Ditazole

Comment
ATC code: B01AC01

Cross-references
CAS: 18471-20-0
PubChem: 51091477
ChEMBL: CHEMBL2104306
LigandBox: D07138
NIKKAJI: J10.995I
